MNXR190285: Acyl Coenzyme A:Cholesterol O-Acyltransferase

Reaction: cholesteryl (4Z,7Z,10Z,13Z,16Z,19Z)-docosahexaenoate + CoA = (4Z,7Z,10Z,13Z,16Z,19Z)-docosahexaenoyl-CoA + cholesterol
Mass and charge balanced.
Compounds:
- cholesteryl (4Z,7Z,10Z,13Z,16Z,19Z)-docosahexaenoate (MNXM1103473; chebi:74102), C49H76O2, charge 0, SMILES CC/C=C\C/C=C\C/C=C\C/C=C\C/C=C\C/C=C\CCC(=O)O[C@H]1CC[C@@]2(C)C(=CC[C@H]3[C@@H]4CC[C@H]([C@H](C)CCCC(C)C)[C@@]4(C)CC[C@@H]32)C1
- CoA (MNXM727276; chebi:57287), C21H32N7O16P3S, charge -4, SMILES CC(C)(COP(=O)([O-])OP(=O)([O-])OC[C@H]1O[C@@H](N2C=NC3=C2N=CN=C3N)[C@H](O)[C@@H]1OP(=O)([O-])[O-])[C@@H](O)C(=O)NCCC(=O)NCCS
- (4Z,7Z,10Z,13Z,16Z,19Z)-docosahexaenoyl-CoA (MNXM1104405; chebi:74298), C43H62N7O17P3S, charge -4, SMILES CC/C=C\C/C=C\C/C=C\C/C=C\C/C=C\C/C=C\CCC(=O)SCCNC(=O)CCNC(=O)[C@H](O)C(C)(C)COP(=O)([O-])OP(=O)([O-])OC[C@H]1O[C@@H](N2C=NC3=C2N=CN=C3N)[C@H](O)[C@@H]1OP(=O)([O-])[O-]
- cholesterol (MNXM726122; chebi:16113), C27H46O, charge 0, SMILES CC(C)CCC[C@@H](C)[C@H]1CC[C@H]2[C@@H]3CC=C4C[C@@H](O)CC[C@]4(C)[C@H]3CC[C@]12C
EC numbers: 2.3.1.26 (sterol O-acyltransferase)

The same reaction in each source database:
- BiGG HMR_3668 (Acyl Coenzyme A:Cholesterol O-Acyltransferase): Coenzyme A + Cholest-5-En-3Beta-Yl (4Z,7Z,10Z,13Z,16Z,19Z-Docosahexaenoate) = Chsterol c + Cervonyl coenzyme A
- MetaCyc RXN-20226: (4Z,7Z,10Z,13Z,16Z,19Z)-docosahexaenoyl-CoA + cholesterol => CE(22:6) + coenzyme A
- VMH HMR_3668: cholesterol + cervonyl coenzyme A => Coenzyme A + Cholest-5-En-3Beta-Yl (4Z,7Z,10Z,13Z,16Z,19Z-Docosahexaenoate)
